Causal activity model. Organism: Danio rerio.

1. activity of tfam [PMID 34647195]
   is causally upstream of or within regulation of mitochondrial DNA metabolic process [PMID 34647195]
2. activity of tfam [PMID 34647195]
   is causally upstream of or within regulation of female gonad development [PMID 34647195]
Other statements:
- molecular_function
- regulation of mitochondrial DNA metabolic process
- tfam

Gene products: tfam

Model: Regulation of mitochondrial DNA metabolic process enabled by tfam Drer